Organism: Saccharomyces cerevisiae S288C
EC: 1.5.1.20
General function: Involved in methylenetetrahydrofolate reductase (NADPH) activity
Specific function: 5-methyltetrahydrofolate + NAD(P)(+) = 5,10- methylenetetrahydrofolate + NAD(P)H

Pathways:
Methane metabolism (ec00680); One carbon pool by folate (ec00670)

Metabolites:
5-Methyltetrahydrofolic acid; 5,10-Methylene-THF

Gene Ontology:
Function: oxidoreductase activity, acting on the CH-NH group of donors; oxidoreductase activity, acting on the CH-NH group of donors, NAD or NADP as acceptor; methylenetetrahydrofolate reductase (NADPH) activity; catalytic activity; oxidoreductase activity
Process: oxidation reduction; sulfur amino acid metabolic process; methionine metabolic process; metabolic process; cellular metabolic process; cellular amino acid and derivative metabolic process; cellular amino acid metabolic process

References:
PMID 9169875, PMID 6095044, PMID 7920641, PMID 7951330, PMID 17563356, PMID 18407956

Protein: Methylenetetrahydrofolate reductase 1 (MET12, YPL023C, UniProt P46151)